# Non-canonical polycomb repressive complex 1.3, RING2-RYBP-CKIIA1-A2 variant
Organism: Homo sapiens
Complex Portal accession: CPX-2292
Also called: Non-canonical PRC1 complex; ncPRC1.4 complex

Acts as a transcriptional activator. Lacks ubiquitin ligase activity due to the inhibitory phosphorylation of RNF2 at serine 168 by casein kinase 2. The neuronal transcription factor AUTS2, recruits the EP300 transcriptional co-activator to promote gene activation.

Properties: The RNF2 and PCGF component associate through extensive contacts between partially hydrophilic surfaces of their RING fingers, forming a heterodimeric RING ubiquitin ligase.

Gene Ontology: positive regulation of DNA-templated transcription (GO:0045893); chromatin (GO:0000785); heterochromatin formation (GO:0031507); PRC1 complex (GO:0035102)

Components:
1. the complex Casein kinase II complex, CSNK2A1-CNSK2A2 variant (CPX-2437)
2. PCGF3 (Polycomb group RING finger protein 3, UniProt Q3KNV8)
3. RYBP (RING1 and YY1-binding protein, UniProt Q8N488)
4. AUTS2 (Autism susceptibility gene 2 protein, UniProt Q8WXX7)
5. RNF2 (E3 ubiquitin-protein ligase RING2, UniProt Q99496)

All protein subunits: AUTS2, CSNK2A1, CSNK2A2, CSNK2B, PCGF3, RNF2, RYBP
EC: 2.7.11.1
Rhea reactions: RHEA:17989, RHEA:46608
Evidence: biological system reconstruction evidence based on inference from background scientific knowledge used in manual assertion (ECO:0005547)
References: PMID 25519132, PMID 35431798, PMID 22325352, PMID 33202645